Bacillus subtilis 168: enzymatic reactions outside pathways, EC 4.3

Source: BsubCyc

Reactions:
- canavaninosuccinate <=> L-canavanine + fumarate (EC 4.3.2.1; RXN-22)
   enzyme: argininosuccinate lyase, encoded by argH (BSU29440)
- L-threonine => 2-oxobutanoate + ammonium (EC 4.3.1.19; THREDEHYD-RXN)
   enzyme: threonine dehydratase, encoded by ilvA (BSU21770)
- D-serine <=> pyruvate + ammonium (EC 4.3.1.18; DSERDEAM-RXN)
   enzyme: D-serine ammonia-lyase, encoded by dsdA (BSU23770)
- (R)-pantolactone + β-alanine <=> H+ + (R)-pantothenate (EC 4.3.3; RXN-6401)
   enzyme: pantothenate synthetase, encoded by panC (BSU22420)
- L-serine => pyruvate + ammonium (EC 4.3.1.17; 4.3.1.17-RXN)
   enzyme: L-serine dehydratase, encoded by sdaAB (BSU15850) + sdaAA (BSU15860); activated by K+; evidence: experimental, PMID 22686449
